PTS: pathway-derived functional interactions
Reactome functional interaction network. Organism: Homo sapiens.

- PTS is acted on by [catalysis] PRKG2.